Pathway figure: Key role of aminoacylase-1 in myocardial fibrosis and the regulatory effect of 20(S)-ginsenoside Rg3 in heart failure
Paper: Aminoacylase-1 plays a key role in myocardial fibrosis and the therapeutic effects of 20(S)-ginsenoside Rg3 in mouse heart failure. Qiong Lai, et al. Acta Pharmacol Sin. 2022 Aug;43(8):2003-2015. PMC9343399, F7
Text mining of the figure suggests these Homo sapiens genes: TGFBI, SMAD3, MMP1

Caption: N-acetylglutamine is abnormally elevated in HF and may be the potential biomarker of HF. And its specific metabolic-degrading enzyme ACY1 expression is significantly decreased and has played a critical role in myocardial fibrosis during the development of HF. Rg3 could ameliorate myocardial fibrosis to improve HF through ACY1-mediated TGF-β1/Smad3 pathway.
